# periplasmic nitrate reductase NapE
KEGG ortholog K02571
Symbol: napE

## Genes in model organisms
* Pseudomonas aeruginosa PAO1: napE
